resmethrin
organism not stated, Comparative Toxicogenomics Database, MeSH C100036

Resmethrin affects the expression of:
- PLAUR, SERPINE1 (PMID 21788198)

Resmethrin results in decreased expression of:
- CCL2 (PMID 21788198)
